C1QB: innate immunity interactions
Curated in InnateDB. Organism: Homo sapiens.

- Complex of 103 interactors (physical association). anti bait coimmunoprecipitation, peripheral blood, PMID 22278372
- Complex of 4 interactors (physical association). solid phase assay, PMID 9407058
- Complex of 4 interactors (physical interaction). affinity chromatography technology, PMID 18179772
- Complex of 4 interactors (physical interaction). proximity enzyme linked immunosorbent assay, PMID 22386596; surface plasmon resonance array, PMID 22386596
- EGR1 interacts with C1QB (physical association; C1QB dna). chromatin immunoprecipitation assay, prostate cancer cell line, PMID 19032775
- PTX3 physically interacts with C1QB (physical interaction). solid phase assay, PMID 12645945